# PslI (pslI, PA2239)

Organism: Pseudomonas aeruginosa PAO1
Location: Cytoplasmic Membrane
General function: biofilm formation, biosynthetic process, single-species biofilm formation, extracellular polysaccharide biosynthetic process
Specific function: transferase activity, transferring glycosyl groups